Pathway figure: Signalling pathways DKK4 involved in different kinds of cancer
Paper: A literature review on function and regulation mechanism of DKK4. Xiaoli Lou, et al. J Cell Mol Med. 2021 Mar;25(6):2786-2794. PMC7957263, F1
Possible Homo sapiens genes, matched automatically to the figure's text: DKK4, NDUFA13, APC, CTNNB1, RHOA
Possible Mus musculus genes, matched automatically to the figure's text: Dkk4, Apk, Apc, Ctnnb1, Rhoa

Caption: Signalling pathways DKK4 involved in different kinds of cancer. DKK4 was downregulated in HCC and the canonical Wnt signalling pathway was activated, which promoted proliferation, invasion and migration. On the contrary, in Cell Carcinoma (RCC), Gastric Cancer (GC), Non‐small Cell Lung Cancer (NSCLC) and Epithelial Ovarian Cancer (EOC), the upregulated DKK4 antagonism with wnts which inhibited the canonical Wnt signalling pathway. Meanwhile, DKK4 activated the β‐catenin‐independent Wnt‐JNK pathway. In Colorectal Cancer, DKK4 acts as a downstream target of the canonical Wnt pathway and could be repressed by 1a,25‐dihydroxyvitamin D3. Triiodothyronine (T3) and TR up‐regulate the mRNA and protein levels of DKK4 expression. In pancreatic cancer, DKK4 was co‐expressed with MAPK proteins, which could active MAPK signalling
